pentose phosphate pathway (non-oxidative branch)

Organism: Mycoplasma genitalium G37
Source: MgenCyc 16.0

Steps:
1. D-Ribulose 5-phosphate [c] <=> D-Xylulose 5-phosphate [c] (EC 5.1.3.1; Rpe)
   enzyme: ribulose 5-phosphate 3-epimerase, encoded by ribulose-phosphate 3-epimerase (MG_112); located in c
2. D-Ribulose 5-phosphate [c] <=> alpha-D-Ribose 5-phosphate [c] (EC 5.3.1.6; RpiB)
   enzyme: ribose-5-phosphate isomerase, encoded by ribose 5-phosphate isomerase B (MG_396); located in c
3. D-sedoheptulose-7-phosphate [c] + D-glyceraldehdye-3-phosphate [c] <=> D-Erythrose 4-phosphate [c] + D-Fructose 6-phosphate [c] (EC 2.2.1.2; TalA)
   no enzyme is linked to this step in the database
4. alpha-D-Ribose 5-phosphate [c] + D-Xylulose 5-phosphate [c] <=> D-sedoheptulose-7-phosphate [c] + D-glyceraldehdye-3-phosphate [c] (EC 2.2.1.1; Tkt1)
   enzyme: transketolase, encoded by transketolase (MG_066); cofactors: thiamine diphosphate; located in c
5. D-Erythrose 4-phosphate [c] + D-Xylulose 5-phosphate [c] <=> D-Fructose 6-phosphate [c] + D-glyceraldehdye-3-phosphate [c] (EC 2.2.1.1; Tkt2)
   enzyme: transketolase, encoded by transketolase (MG_066); cofactors: thiamine diphosphate; located in c

Genes (3): ribulose-phosphate 3-epimerase, ribose 5-phosphate isomerase B, transketolase

Identifier: NONOXIPENT_PWY
Pathway class: Pathway
